# NLRP1b inflammasome, allele-3 variant
Organism: Mus musculus
Complex Portal accession: CPX-4269
Also called: NALP1 inflammasome; NLRP1 inflammasome; NALP1b inflammasome; CASP1-NALP1 inflammasome; CASP1-NLRP1 inflammasome; NALP1 inflammasome (ASC independent)

A pro-inflammatory thiol protease complex that is activated in response to unknown stimuli. Primarily acts in monocytes and macrophages. Activating platform for Caspase-1 (CPX-4242) through proximity-induced self-cleavage in an ATP-dependent reaction. Activated Caspase-1 cleaves interleukins 1beta (Il1b, P10749) and Il18 (P70380) releasing the mature cytokines which are involved in a variety of inflammatory processes and is also involved in pyroptosis of macrophages, a special case of cell death, associated with infection by intracellular pathogens where it cleaves Gsdmdc1 (Q9D8T2). It belongs to the family of Inflammasomes that includes NLRP3 inflammasome (CPX-4241), NLRC4 inflammasome, AIM2 inflammasome (CPX-4243) and Pyrin inflammasome (CPX-4244).

Properties: The NLRP1b inflammasome is a multimeric protein complexes that comprises nucleator (Nlrp1b) and effector (zymogen procaspase-1) subunits. Nlrp1b belongs to the family of Nod-like receptors (NLRs), which constitutes 22 members in humans and 34 in mice. Three tandem Nrlp1 paralogs exist in mice, Nrlp1a (Q2LKU9), Nrlp1b and Nrlp1c. Nlrp1c appears to be a pseudogene and Nlrp1b has five allele variants (Q2LKW6, A1Z198, Q2LKV5, Q2LKV2 and Q0GKD5). It is unclear whether allele-4 is able to promote inflammasome assembly. The FIIND (domain with function to find) region in Nlrp1b is involved in homomerization and autocatalytic cleavage in this region occurs constitutively, prior to activation signals. Once cleaved, N- and C-terminal products remain associated. Nlrp1b oligomerizes via its NACHT domain and binds procaspase-1 via CARD-CARD interactions. Human NLRP1 inflammasome (CPX-4082) exists either as PYCARD (ASC, Q9ULZ3 )-dependent complex and as PYCARD (ASC)-independent complex, displaying higher catalytic activity in presence of PYCARD (ASC). In the human NLRP1 inflammasome, NLRP1 (Q9C000) binds the pyrin domain (PYD) of the subunit Pycard (ASC) with its N-terminal PYD which is absent in mouse Nlrp1b. In turn, PYCARD (ASC) links procaspase-1 (P29466) to the complex via CARD-CARD interactions. Sufficient evidence confirming the existence of a ASC-dependent NLRP1b inflammasome in mice is not available.

Gene Ontology: pyroptosis (GO:0070269); positive regulation of inflammatory response (GO:0050729); cysteine-type endopeptidase activity (GO:0004197); NLRP1 inflammasome complex (GO:0072558); cytoplasm (GO:0005737); positive regulation of interleukin-1 beta production (GO:0032731); pattern recognition receptor signaling pathway (GO:0002221); endopeptidase activator activity (GO:0061133)

Components:
1. Casp1 (Caspase-1, UniProt P29452)
2. Nlrp1b (NACHT, LRR and PYD domains-containing protein 1b allele 3, UniProt Q2LKV5)

EC: 3.4.22.36
Evidence: biological system reconstruction evidence based on inference from background scientific knowledge used in manual assertion (ECO:0005547)
References: PMID 28263976, PMID 29196474, PMID 25879281